MNXR203727: reaction in the MetaNetX namespace

Reaction: fuscoatroside + CoA = acetyl-CoA + 2-deacetylfuscoatroside
Mass and charge balanced.
Compounds:
- fuscoatroside (MNXM105224; chebi:232480), C38H61O10, charge -1, SMILES CC(=O)O[C@@H]1C[C@]2(C)C3=C(CC[C@H]2C(C)(C)[C@H]1O[C@@H]1O[C@H](CO)[C@@H](O)[C@H](O)[C@H]1O)[C@@]1(C)CC[C@](C)([C@H](C)C(C)C)[C@@H](C(=O)[O-])[C@]1(C)CC3
- CoA (MNXM727276; chebi:57287), C21H32N7O16P3S, charge -4, SMILES CC(C)(COP(=O)([O-])OP(=O)([O-])OC[C@H]1O[C@@H](N2C=NC3=C2N=CN=C3N)[C@H](O)[C@@H]1OP(=O)([O-])[O-])[C@@H](O)C(=O)NCCC(=O)NCCS
- acetyl-CoA (MNXM1104266; chebi:57288), C23H34N7O17P3S, charge -4, SMILES CC(=O)SCCNC(=O)CCNC(=O)[C@H](O)C(C)(C)COP(=O)([O-])OP(=O)([O-])OC[C@H]1O[C@@H](N2C=NC3=C2N=CN=C3N)[C@H](O)[C@@H]1OP(=O)([O-])[O-]
- 2-deacetylfuscoatroside (MNXM1412222; chebi:232479), C36H59O9, charge -1, SMILES CC(C)[C@@H](C)[C@@]1(C)CC[C@]2(C)C3=C(CC[C@@]2(C)[C@@H]1C(=O)[O-])[C@@]1(C)C[C@@H](O)[C@H](O[C@@H]2O[C@H](CO)[C@@H](O)[C@H](O)[C@H]2O)C(C)(C)[C@@H]1CC3

The same reaction in each source database:
- Rhea 83527: 2-deacetylfuscoatroside + acetyl-CoA = fuscoatroside + CoA
